Organism: Homo sapiens
Assembly: Homodimer

Components:
1. pyridoxal 5'-phosphate(2-) (CHEBI:597326)
2. GLDC (Glycine dehydrogenase (decarboxylating), mitochondrial, UniProt P23378), 2 copies

Disease: Non-ketotic hyperglycinemia (NKH) [MIM:605899]: Autosomal recessive disease characterized by accumulation of a large amount of glycine in body fluid and by severe neurological symptoms.; Glycine encephalopathy (GE) [MONDO:0011612] is an inborn error of glycine metabolism characterized by accumulation of glycine in body fluids and tissues, including the brain, resulting in neurometabolic symptoms of variable severity.
EC: 1.4.4.2
Rhea reactions: RHEA:24304
Reactome: R-HSA-5693954
PDB structures: 6I35, 6I34
Evidence: physical interaction evidence used in manual assertion (ECO:0000353); wwpdb:6I33
References: PMID 28244183, PMID 24467211

Complex: Mitochondrial glycine dehydrogenase complex
Complex Portal accession: CPX-26636
Also called: GLDC complex; Glycine cleavage system P protein complex; GCSP complex; Mitochondrial glycine decarboxylating complex

Catalyzes glycine degradation. GLDC, the glycine cleavage system protein P binds to the alpha-amino group of glycine through its pyridoxal phosphate cofactor, releases CO2 and transfers the remaining methylamine moiety to the lipoamide cofactor, GCSH (P23434), the glycine cleavage system H protein. Mutations in GLDC are associated with glycine encephalopathy. Also considered a useful biomarker in the diagnosis of stomach cancer.

Gene Ontology: glycine cleavage complex (GO:0005960); glycine dehydrogenase (decarboxylating) activity (GO:0004375); glycine decarboxylation via glycine cleavage system (GO:0019464)